The PI3K/Akt/mTOR signaling pathway
Role and Therapeutic Targeting of the PI3K/Akt/mTOR Signaling Pathway in Skin Cancer: A Review of Current Status and Future Trends on Natural and Synthetic Agents Therapy. Jean Christopher Chamcheu, et al. Cells. 2019 Aug;8(8):803. PMC6721560, Figure 4

Schematic illustration of the PI3K/Akt/mTOR signaling pathway. Arrows represent activation, whereas bars represent inhibition []. Upon receptor activation, insulin receptor substrate (IRS) activates phosphatidylinositol 3-kinase (PI3K), which is in turn phosphorylated to generate phosphatidylinositol [3,4,5]-trisphosphate (PIP3). Phosphatase and tensin homolog (PTEN) can dephosphorylate PIP3 to regulate the pathway activity. AKT is activated through the binding of PIP3 to its amino terminal, pleckstrin homology (PH) domain (stripped), which then promotes the translocation of AKT to the plasma membrane, where the carboxyl terminal T308 is phosphorylated by phosphoinositide-dependent kinase-1 (PDK1), and S473 is phosphorylated by mTORC2. AKT regulates several cellular processes such as survival and cell proliferation, through a variety of downstream proteins like glycogen synthase kinase 3-beta (GSK-3β), Forkhead Box O (FOXO), amid others (not shown). AKT is able to directly phosphorylate and thus inactivates the 40 kDa proline-rich protein (PRAS40), relieving the suppressive regulation on mTORC1 activity. Furthermore, AKT can phosphorylate and inactivate the tuberous sclerosis (TSC) tumor suppressor protein complex that acts as a GTPase-activating protein (GAP) for the RAS homolog enriched in brain (Rheb) small G protein to regulate its activity. Retention of the Rheb-GTP bound form activates mTOR, which is comprised of two main complexes that are associated with diverse proteins such as Raptor, mLST8, PRAS40 and Deptor for complex I (mTORC1), and Rictor, mLST8, Deptor, mSin1 and Protor for complex II (mTORC2). mTORC1 is regulated by a variety of environmental signals mediated via several proteins including REDD1/2 (regulated in development and DNA damage responses 1/2), AMP-activated protein kinase (AMPK), among others. mTORC1 phosphorylates downstream S6K1 (p70S6 Kinase 1) and modulates the eukaryotic initiation factor 4E-binding protein (4E-BP1), which discharges it from hindering eIF4E, and enabling 40S ribosomal subunit to be recruited to mRNAs, leading to the initiation of protein translation. S6K also phosphorylates ribosomal protein S6 that is also involved in translational regulation by the 40S ribosomal subunit. By contrast, the regulation of mTORC2 is still under investigation, but it is known to be regulated by growth factors. mTORC2 phosphorylates distinct groups of proteins, enabling the regulation of actin cytoskeleton and migration via activating protein kinase C α (PKC-α), small GTPases (Rhoa, Rac1 and Cdc42), and focal adhesion proteins, such as focal adhesion kinase (FAK) and paxillin. Essentially, the activation of the RAS-RAF-MEK-ERK-RSK pathway mediated by growth factor is another mechanism of regulated crosstalk with the PI3K/AKT/mTOR signaling pathway.

Possible Homo sapiens genes, matched automatically to the figure's text: PTEN, MTOR, MLST8, DEPTOR, RICTOR, PDK1, GSK3B, TSC1, TSC2, RHO, RHEB, SESN3, ATG13, EIF4E
